Pathway figure: MOLECULAR PATHWAYS: JAK/STAT PATHWAY: MUTATIONS, INHIBITORS, AND RESISTANCE
Paper: MOLECULAR PATHWAYS: JAK/STAT PATHWAY: MUTATIONS, INHIBITORS, AND RESISTANCE. Alfonso Quintás-Cardama, et al. Clin Cancer Res. ;19(8):1933-1940. PMC5021219, F1
Possible Homo sapiens genes, matched automatically to the figure's text: SOCS1, JAK2, PRMT5

Caption: Upon cytokine binding, JAK2 molecules are recruited and activated by cytokine receptors, which results in phosphorylation of downstream signaling pathways such as PI3K, RAS, and STAT3/5. STAT heterodimers and homodimers translocate to the nucleus and bind cognate DNA sequences at the promoter regions of genes involved in proliferation and apoptosis. In the presence of JAK2V617F mutations, the JAK/STAT pathway is constitutive activated. JAK2 inhibitors abrogate the JAK/STAT pathway through the inhibition of the kinase activity of JAK2V617F kinase. The activity of the JAK2/STAT pathway is negatively regulated by SOCS1 and LNK. Recently, JAK2 and JAK2V617F kinase have been shown to localize to the nucleus of hematopoietic precursors where it phosphorylates histone H3 (H3Y41), thus preventing its binding to the repressor heterochromatin protein 1 alpha (HP1α). The latter results in increased expression of the oncogene lmo2. These effects are reversible upon exposure to JAK2 inhibitors. JAK2V617F also binds and phosphorylates the arginine methyltransferase PRMT5, which hampers its interaction with methylosome protein 50 (MEP50), thus decreasing global arginine methylation of histones H2A and H4. The figure is modified from Quintás-Cardama, et al (reference #)
